SBML model, repository matthiaskoenig/sbmlutils: diauxic (UPDATE)

Diauxic Growth Model
Model version: 12
UPDATE submodel
Submodel for dynamically updating the metabolite count. This updates the ode model based on the FBA fluxes.
Description
Dynamic Flux Balance Analysis of Diauxic Growth in Escherichia coli
The key variables in the mathematical model of the metabolic network are the glucose concentration (Glcxt), the acetate concentration (Ac), the biomass concentration (X), and the oxygen concentration (O2) in the gas phase.
This file has been produced by Matthias Koenig.
Copyright © 2017 Matthias Koenig
Redistribution and use of any part of this model, with or without modification, are permitted provided that the following conditions are met:
Redistributions of this SBML file must retain the above copyright notice, this list of conditions and the following disclaimer.
Redistributions in a different form must reproduce the above copyright notice, this list of conditions and the following disclaimer in the documentation and/or other materials provided with the distribution.

Compartments: bioreactor (size 1)

Species
- biomass: symbol X; initial 1
- glucose: symbol Glcxt; initial 1
- acetate: symbol Ac; initial 1
- oxygen: symbol O2; initial 1

Reactions
1. update_X: biomass => (nothing)
   modifier: biomass
   rate = (-pEX_X) * X * 1
2. update_Glcxt: glucose => (nothing)
   modifier: biomass
   rate = (-pEX_Glcxt) * X * 1
3. update_Ac: acetate => (nothing)
   modifier: biomass
   rate = (-pEX_Ac) * X * 1
4. update_O2: oxygen => (nothing)
   modifier: biomass
   rate = (-pEX_O2) * X * 1

Parameters
pEX_X = 1 10^-3 mole 3600*second^-1; pEX_Glcxt = 1 10^-3 mole 3600*second^-1; pEX_Ac = 1 10^-3 mole 3600*second^-1; pEX_O2 = 1 10^-3 mole 3600*second^-1